Reaction: S-adenosyl-L-homocysteine = S-adenosyl-L-methionine + a guanine1207 in 16S rRNA
Not balanced or not checked.
Compounds:
- S-adenosyl-L-homocysteine (MNXM1102167; chebi:57856), C14H20N6O5S, charge 0, SMILES NC1=NC=NC2=C1N=CN2[C@@H]1O[C@H](CSCC[C@H]([NH3+])C(=O)[O-])[C@@H](O)[C@H]1O
- S-adenosyl-L-methionine (MNXM1363767; chebi:59789), C15H23N6O5S, charge 1, SMILES C[S+](CC[C@H]([NH3+])C(=O)[O-])C[C@H]1O[C@@H](N2C=NC3=C2N=CN=C3N)[C@H](O)[C@@H]1O
- a guanine1207 in 16S rRNA (MNXM14033; metacycM:16S-rRNA-guanine-1207), C10H11N5O11P2*2, charge -2, SMILES [*]OP(=O)([O-])OC[C@H]1O[C@@H](N2C=NC3=C2N=C(N)NC3=O)[C@H](O)[C@@H]1OP(=O)([O-])O[*]

The same reaction in each source database:
- ModelSEED: S-Adenosyl-L-methionine + 16S-rRNA-guanine-1207 = S-Adenosyl-homocysteine

Names: 18S rRNA (guanine(1575)-N(7))-methyltransferase
EC numbers: 2.1.1.309 (18S rRNA (guanine(1575)-N(7))-methyltransferase)
Source identifiers: ModelSEED rxn47575
MetaNetX MNXR187522
